Relations between molecules in a Homo sapiens pathway from INOH.
These relations were computed from reaction records, so a cited paper may support only one of the underlying steps. Where INOH names a whole class, such as kinases, every member is listed, tested or not.

- Found in complexes with one another: ADCY1, GNAS.
- Found in complexes with one another: ADCY10, GNAS.
- Found in complexes with one another: ADCY2, GNAS.
- Found in complexes with one another: ADCY3, GNAS.
- Found in complexes with one another: ADCY4, GNAS.
- Found in complexes with one another: ADCY5, GNAS.
- Found in complexes with one another: ADCY6, GNAS.
- Found in complexes with one another: ADCY7, GNAS.
- Found in complexes with one another: ADCY8, GNAS.
- Found in complexes with one another: ADCY9, GNAS.

Genes (11): ADCY1, ADCY10, ADCY2, ADCY3, ADCY4, ADCY5, ADCY6, ADCY7, ADCY8, ADCY9, GNAS

Pathway: Adenylate cyclase activation signaling ( GPCR signaling (pertussis toxin) )